# salicylate 1-O-methyltransferase
KEGG ortholog K21483
Symbol: SAMT
EC: 2.1.1.274

[Functional classification]
- KEGG Orthology (KO) > Not Included in Pathway or Brite > Unclassified: metabolism > Enzymes with EC numbers
- Enzymes > 2. Transferases > 2.1  Transferring one-carbon groups > 2.1.1  Methyltransferases > 2.1.1.274  salicylate 1-O-methyltransferase

[References]
- Ross JR et al. S-Adenosyl-L-methionine:salicylic acid carboxyl methyltransferase, an enzyme involved in floral scent production and plant defense, represents a new class of plant methyltransferases. Arch Biochem Biophys 367:9-16 (1999) doi:10.1006/abbi.1999.1255
